arylesterase
EC 3.1.1.2
Class: Hydrolases > Acting on ester bonds > Carboxylic-ester hydrolases
Systematic name: aryl-ester hydrolase
Also called: A-esterase (ambiguous); paraoxonase (ambiguous); aromatic esterase

## Reaction
- a phenyl acetate + H2O = a phenol + acetate

## Reactions in KEGG
- Phenol + Acetate <=> Phenyl acetate + H2O (R01241)
- 4-Hydroxyphenyl acetate + H2O <=> Hydroquinone + Acetate (R06893)
- Phenyl acetate + H2O <=> Phenol + Acetate (R07342)

## Substrates
- phenyl acetate; H2O

## Products
- phenol; acetate

## Pathways
- Bisphenol degradation (map00363)
- Metabolic pathways (map01100)
- Microbial metabolism in diverse environments (map01120)

## Comment
- Acts on many phenolic esters. The reactions of EC 3.1.8.1 aryldialkylphosphatase, were previously attributed to this enzyme. It is likely that the three forms of human paraoxonase are lactonases rather than aromatic esterases [7,8]. The natural substrates of the paraoxonases are lactones [7,8], with (+/-)-5-hydroxy-6E,8Z,11Z,4Z-eicostetraenoic-acid 1,5-lactone being the best substrate [8].

## Orthologs
- arylesterase / paraoxonase (PON, K01045): human PON1, PON2, PON3
- acyl-CoA thioesterase I (tesA, K10804): E. coli tesA

## History
- EC 3.1.1.2 created 1961, modified 1989

## References
- ALDRIDGE WN. Serum esterases.  I.  Two types of esterase (A and B) hydrolysing p-nitrophenyl acetate, propionate and butyrate, and a method for their determination. Biochem J 53:110-7 (1953) PMID:13032041
- AUGUSTINSSON KB and OLSSON B. Esterases in the milk and blood plasma of swine. I. Substrate specificity and electrophoresis studies. Biochem J 71:477-84 (1959) PMID:13638253
- Bosmann HB. Membrane marker enzymes. Characterization of an arylesterase of guinea pig cerebral cortex utilizing p-nitrophenyl acetate as substrate. Biochim Biophys Acta 276:180-91 (1972) PMID:5047702
- Kim DH et al. Nonserine esterases from rat liver cytosol. Protein Expr Purif 1:19-27 (1990) PMID:2152179
- Mackness MI et al. Distinction between 'A'-esterases and arylesterases. Implications for esterase classification. Biochem J 245:293-6 (1987) PMID:2822017
- In: Reiner E et al.
- Khersonsky O and Tawfik DS. Structure-reactivity studies of serum paraoxonase PON1 suggest that its native activity is lactonase. Biochemistry 44:6371-82 (2005) PMID:15835926
- Draganov DI et al. Human paraoxonases (PON1, PON2, and PON3) are lactonases with overlapping and distinct substrate specificities. J Lipid Res 46:1239-47 (2005) PMID:15772423
